Target: GRIK2+GRIK4
Organism: Homo sapiens
Identifier: complex of Q13002_Q16099

Regulation collected from pathway and interaction resources:
1. GLS2+SLC17A6 complex acts on GRIK2+GRIK4 [CellChatDB, CellPhoneDB; PMID 24155668, 31776169, 32594024]
2. GLS2+SLC17A7 complex acts on GRIK2+GRIK4 [CellChatDB, CellPhoneDB; PMID 24155668, 31776169, 32594024]
3. GLS2+SLC17A8 complex acts on GRIK2+GRIK4 [CellChatDB, CellPhoneDB; PMID 24155668, 31776169, 32594024]
4. GLS2+SLC1A1 complex acts on GRIK2+GRIK4 [CellChatDB, CellPhoneDB; PMID 24155668, 31776169, 32594024]
5. GLS2+SLC1A2 complex acts on GRIK2+GRIK4 [CellChatDB, CellPhoneDB; PMID 24155668, 31776169, 32594024]
6. GLS2+SLC1A3 complex acts on GRIK2+GRIK4 [CellChatDB, CellPhoneDB; PMID 24155668, 31776169, 32594024]
7. GLS2+SLC1A6 complex acts on GRIK2+GRIK4 [CellChatDB, CellPhoneDB; PMID 24155668, 31776169, 32594024]
8. GLS2+SLC1A7 complex acts on GRIK2+GRIK4 [CellChatDB, CellPhoneDB; PMID 24155668, 31776169, 32594024]
9. GLS+SLC17A6 complex acts on GRIK2+GRIK4 [CellChatDB, CellPhoneDB; PMID 24155668, 31776169, 32594024]
10. GLS+SLC17A7 complex acts on GRIK2+GRIK4 [CellChatDB, CellPhoneDB; PMID 24155668, 31776169, 32594024]
11. GLS+SLC17A8 complex acts on GRIK2+GRIK4 [CellChatDB, CellPhoneDB; PMID 24155668, 31776169, 32594024]
12. GLS+SLC1A1 complex acts on GRIK2+GRIK4 [CellChatDB, CellPhoneDB; PMID 24155668, 31776169, 32594024]
13. GLS+SLC1A2 complex acts on GRIK2+GRIK4 [CellChatDB, CellPhoneDB; PMID 24155668, 31776169, 32594024]
14. GLS+SLC1A3 complex acts on GRIK2+GRIK4 [CellChatDB, CellPhoneDB; PMID 24155668, 31776169, 32594024]
15. GLS+SLC1A6 complex acts on GRIK2+GRIK4 [CellChatDB, CellPhoneDB; PMID 24155668, 31776169, 32594024]
16. GLS+SLC1A7 complex acts on GRIK2+GRIK4 [CellChatDB, CellPhoneDB; PMID 24155668, 31776169, 32594024]

Intercellular roles and location: cell surface, ion channel, plasma membrane, receptor, transmembrane, transporter